One subsystem of iCstr1116FB23 (BioModels MODEL2304270004), a genome-scale metabolic model of Corynebacterium striatum: 14 reactions and 16 genes.

1. Methylglyoxal synthase, EC 4.2.3.3
   Dihydroxyacetone phosphate → Methylglyoxal + Phosphate  (default)
   Genes: none (spontaneous)

2. Aldose reductase (methylglyoxal), EC 1.1.1.-
   H+ + Methylglyoxal + NADPH → Acetol cytosol + NADP+  (default)
   Genes: I6I73_10550

3. 2-Oxobutanoate formate lyase, EC 2.3.1.54
   2-Oxobutanoate + CoA → Formate + Propanoyl-CoA  (default)
   Genes: I6I73_10115 or (I6I73_10115 and I6I73_10125)

4. 2-methylcitrate synthase, EC 2.3.3.5
   H2O + Oxaloacetate + Propanoyl-CoA → 2-Methylcitrate + CoA + H+  (default)
   Genes: I6I73_04835

5. 2-methylcitrate dehydratase, EC 4.2.1.79
   2-Methylcitrate → Cis-2-Methylaconitate + H2O  (default)
   Genes: I6I73_04845

6. 2-methylisocitrate dehydratase, EC 4.2.1.99
   Cis-2-Methylaconitate + H2O ⇌ Methylisocitrate  (default)
   Genes: I6I73_01530

7. Methylisocitrate lyase, EC 4.1.3.30
   Methylisocitrate ⇌ Pyruvate + Succinate  (default)
   Genes: I6I73_04840

8. Succinyl-CoA synthetase (ADP-forming), EC 6.2.1.5
   ATP + CoA + Succinate ⇌ ADP + Phosphate + Succinyl-CoA  (default)
   Genes: I6I73_09850 or (I6I73_07785 and I6I73_07790)

9. Propanoyl-CoA:NADP+ 2-oxidoreductase, EC 1.3.1.-, 1.3.1.84
   NADP+ + Propanoyl-CoA ⇌ H+ + NADPH + Propenoyl-CoA  (default)
   Genes: I6I73_08385

10. Propionyl-CoA carboxylase, EC 6.4.1.3
   ATP + Bicarbonate + Propanoyl-CoA → ADP + H+ + (S)-Methylmalonyl-CoA + Phosphate  (default)
   Genes: I6I73_04760 and I6I73_04805

11. Methylmalonyl-CoA decarboxylase, EC 4.1.1.41, 4.1.1.9
   H+ + (S)-Methylmalonyl-CoA → CO2 + Propanoyl-CoA  (default)
   Genes: I6I73_08855

12. Phosphate acetyltransferase, EC 2.3.1.222, 2.3.1.8
   Phosphate + Propanoyl-CoA → CoA + Propanoyl phosphate  (default)
   Genes: I6I73_09250

13. Acetyl-CoA carboxylase, EC 6.4.1.2
   Acetyl-CoA + ATP + Bicarbonate → ADP + H+ + Malonyl CoA + Phosphate  (default)
   Genes: I6I73_04550 or I6I73_04805

14. Malonyl-CoA Decarboxylase cytoplasmic, EC 4.1.1.9
   H+ + Malonyl CoA → Acetyl-CoA + CO2  (default)
   Genes: I6I73_08855 and I6I73_04760 and I6I73_04805

Subsystem: Propanoate metabolism